Possible Homo sapiens genes, matched automatically to the figure's text: CRP, NLRP3, TH, GAP43, STAT3

Caption: Mechanism pathway framework diagram of the bidirectional relationship between AF and depression
Paper: A bidirectional relationship between atrial fibrillation and depression: epidemiology, mechanisms, and clinical implications. Wei Luo, et al. Front Psychiatry. 2026 May 28;17(NA). PMC13254175, F1
Pathway figure: Bidirectional relationship between atrial fibrillation and depression: epidemiology, mechanisms, and clinical implications
